Reaction: 2-Oxopentanoate + L-Kynurenine <-> Unknown + 4-(2-Aminophenyl)-2,4-dioxobutanoate (SABIO-RK)
MetaNetX Reaction: MNXR132496

Homo sapiens: kynurenine---oxoglutarate transaminase (EC 2.6.1.7), AADAT (Q8N5Z0). Source: Substrate specificity and structure of human aminoadipate aminotransferase/kynurenine aminotransferase II (PMID 18620547).
  - L-Kynurenine + 2-Oxopentanoate => Unknown + 4-(2-Aminophenyl)-2,4-dioxobutanoate; cofactor Pyridoxal phosphate; rate law Michaelis-Menten; recombinant; pH 7.4, 37 °C; concentration(2-Oxopentanoate) 0.00047 to 0.06 M, kcat/Km(2-Oxopentanoate) 783.3 M^-1 s^-1, concentration(Pyridoxal phosphate) 4e-05 M, kcat 2.655 ± 0.08167 s^-1, concentration(unknown compound) 0.04 mg/ml, Km(2-Oxopentanoate) 0.0034 ± 0.0003 M, concentration(L-Kynurenine) 0.01 M